Automatic matches of the figure's words to Homo sapiens gene names (unchecked): IL10, CCL22, CD80

Caption: Free radical-producing MDRC are master regulators of airway inflammation.The three subsets of the myeloid lineage cells defined here express and use metabolites of the free radical pathways to differentially regulate T cell proliferation, Treg cell chemotaxis and AHR. The monocytic and granulocytic MDRC provide generally anti-inflammatory signals that suppress CD4+ T cell proliferation and AHR, whereas the macrophage-like MDRC enhance CD4+ T cell proliferation and exacerbate AHR. NO produced by the iNOS pathway or its metabolites regulate the numbers of Ly-6C−Ly-6G+ O2.−-producing cells that are recruited to the lungs, whereas NADPH oxidase-derived O2.− regulates the numbers of recruited Ly-6C+Ly-6G− NO-producing cells. The relative balance between pro- and anti-inflammatory MDRC contributes importantly to setting the inflammatory rheostat in the lungs.
Paper: Free Radical-Producing Myeloid-Derived Regulatory Cells: Potent Activators and Suppressors of Lung Inflammation and Airway Hyperresponsiveness. Jessy Deshane, et al. Mucosal Immunol. ;4(5):503-518. PMC3694614, F9
Pathway figure: Free Radical-Producing Myeloid-Derived Regulatory Cells: Potent Activators and Suppressors of Lung Inflammation and Airway Hyperresponsiveness.
